Text mining of the figure suggests these Homo sapiens genes: CYP17A1, CYP21A2, CYP11B1

Caption: Normal and abnormal adrenal steroidogenesis in the zona fasciculata. The normal pathway is shown on the left. Loss of function mutations in CYP21A2 (steroid 21-hydroxylase) lead to congenital adrenal hyperplasia (CAH; right), resulting in a massive increase in 17-hydroxyprogesterone. This 17-hydroxyprogesterone and upstream precursors are metabolized to androgens, probably via several distinct pathways.
Paper: “Getting from here to there” - Mechanisms and Limitations to the Activation of the Androgen Receptor in Castration-Resistant Prostate Cancer. Nima Sharifi, et al. J Investig Med. ;58(8):938-944. PMC5589138, F2
Pathway figure: Normal and abnormal adrenal steroidogenesis in the zona fasciculata
